daam1a (ZFIN:ZDB-GENE-030911-6)
GO-CAM causal activity model. Organism: Danio rerio.

Annotated activities:
- daam1a acts causally upstream of or within pronephros development [mutant phenotype: PMID 21804089]
- daam1a acts causally upstream of or within habenula development [mutant phenotype: PMID 24046318]